MNXR170237: reaction in the MetaNetX namespace

Reaction: AH2 (MNXM1105763) + 2-(prostaglandin G2)-sn-glycero-3-phosphocholine (MNXM745413) = A (MNXM35) + 2-(prostaglandin H2)-sn-glycero-3-phosphocholine (MNXM745414) + H2O (WATER)
Not balanced or not checked.
Compounds:
- AH2 (MNXM1105763; chebi:17499), H4*, charge 0, SMILES [H][*]([H])([H])[H]
- 2-(prostaglandin G2)-sn-glycero-3-phosphocholine (MNXM745413; chebi:138100), C28H50NO11P, charge 0, SMILES CCCCC[C@@H](/C=C/[C@@H]1[C@@H](C/C=C\CCCC(=O)O[C@H](CO)COP(=O)([O-])OCC[N+](C)(C)C)[C@@H]2C[C@H]1OO2)OO
- A (MNXM35; chebi:13193), H4*, charge 0, SMILES [H][*]([H])([H])[H]
- 2-(prostaglandin H2)-sn-glycero-3-phosphocholine (MNXM745414; chebi:138101), C28H50NO10P, charge 0, SMILES CCCCC[C@H](O)/C=C/[C@@H]1[C@@H](C/C=C\CCCC(=O)O[C@H](CO)COP(=O)([O-])OCC[N+](C)(C)C)[C@@H]2C[C@H]1OO2
- H2O (WATER; mnx:WATER), H2O, charge 0, SMILES [H]O[H]

The same reaction in each source database:
- Rhea 54216: 2-(prostaglandin G2)-sn-glycero-3-phosphocholine + AH2 = 2-(prostaglandin H2)-sn-glycero-3-phosphocholine + A + H2O
